Eperezolid (USAN/INN)
KEGG drug D04017

## Properties
Formula: C18H23FN4O5
Exact mass: 394.1652
Mol weight: 394.40

## Efficacy
Antibacterial, Protein biosynthesis inhibitor

## Targets
50S ribosomal subunit

## Class
Antibacterial
DG01789  Oxazolidinone antibiotic

## Classification
Drug groups > Antibacterial > DG01789  Oxazolidinone antibiotic
Antimicrobials > Antibacterials > Protein biosynthesis inhibitor > Oxazolidinone

## Comment
Oxazolidinones

## Cross-references
CAS: 165800-04-4
PubChem: 47205990
LigandBox: D04017
